episterol + NADPH + O2 + H(+) = 5-dehydroepisterol + NADP(+) + 2 H2O
Rhea reaction RHEA:33463

Left side:
- episterol: CHEBI:23929; formula C28H46O, charge 0; SMILES C=C(CC[C@@H](C)[C@H]1CC[C@H]2C3=CC[C@H]4C[C@@H](O)CC[C@]4(C)[C@H]3CC[C@]12C)C(C)C
- NADPH [NADPH(4−)]: CHEBI:57783; formula C21H26N7O17P3, charge -4; SMILES NC(=O)C1=CN([C@@H]2O[C@H](COP(=O)([O-])OP(=O)([O-])OC[C@H]3O[C@@H](n4cnc5c(N)ncnc54)[C@H](OP(=O)([O-])[O-])[C@@H]3O)[C@@H](O)[C@H]2O)C=CC1
- O2 [dioxygen]: CHEBI:15379; formula O2, charge 0; SMILES O=O
- H(+) [hydron]: CHEBI:15378; formula H, charge 1; SMILES [H+]
Right side:
- 5-dehydroepisterol [ergosta-5,7,24(28)-trien-3β-ol]: CHEBI:52972; formula C28H44O, charge 0; SMILES C=C(CC[C@@H](C)[C@H]1CC[C@H]2C3=CC=C4C[C@@H](O)CC[C@]4(C)[C@H]3CC[C@]12C)C(C)C
- NADP(+) [NADP(3−)]: CHEBI:58349; formula C21H25N7O17P3, charge -3; SMILES NC(=O)c1ccc[n+]([C@@H]2O[C@H](COP(=O)([O-])OP(=O)([O-])OC[C@H]3O[C@@H](n4cnc5c(N)ncnc54)[C@H](OP(=O)([O-])[O-])[C@@H]3O)[C@@H](O)[C@H]2O)c1
- 2 x H2O [water]: CHEBI:15377; formula H2O, charge 0; SMILES O
Reaction SMILES (left to right): [H][C@@]12C/C=C3\[C@]([H])(CC[C@@]4(C)[C@@]3([H])CC[C@]4([H])[C@H](C)CCC(=C)C(C)C)[C@@]1(C)CC[C@H](O)C2.NC(=O)C1=CN([C@@H]2O[C@H](COP(=O)([O-])OP(=O)([O-])OC[C@H]3O[C@@H](N4C=NC5=C4N=CN=C5N)[C@H](OP(=O)([O-])[O-])[C@@H]3O)[C@@H](O)[C@H]2O)C=CC1.O=O.[H+]>>[H][C@@]12CC[C@]([H])([C@H](C)CCC(=C)C(C)C)[C@@]1(C)CC[C@@]1([H])/C2=C\C=C2\C[C@@H](O)CC[C@@]21C.NC(=O)C1=CC=C[N+]([C@@H]2O[C@H](COP(=O)([O-])OP(=O)([O-])OC[C@H]3O[C@@H](N4C=NC5=C4N=CN=C5N)[C@H](OP(=O)([O-])[O-])[C@@H]3O)[C@@H](O)[C@H]2O)=C1.[H]O[H].[H]O[H]
Status: approved, chemically balanced.
Cross-references: MetaCyc RXN3O-218; KEGG R07505
Comment: Reaction catalysed by sterol C-5 desaturase (ERG3)

Literature: PMID:16246076, PMID:1864507
